Reaction catalysed:
- salicylate + NADH + O2 + 2 H(+) = catechol + CO2 + NAD(+) + H2O
Rhea reactions: salicylate + NADH + O2 + 2 H(+) = catechol + CO2 + NAD(+) + H2O (RHEA:11004)
Cofactors recorded on its proteins: FAD (2)
Pathways recorded on its proteins:
- Aromatic compound metabolism; naphthalene degradation (2)

Swiss-Prot proteins (2 in 1 organisms):
- Pseudomonas putida (Arthrobacter siderocapsulatus): nahG (P23262), nahG (Q53552)

This is EC 1.14.13.1, salicylate 1-monooxygenase.
Other names: salicylate hydroxylase; Salicylic hydroxylase
Class: Oxidoreductases (EC 1.-.-.-) > Acting on paired donors, with incorporation or reduction of molecular oxygen. The oxygen incorporated need not be derived from O2 (EC 1.14.-.-) > With NADH or NADPH as one donor, and incorporation of one atom of oxygen (EC 1.14.13.-)
